EC 1.14.13.189: 5-methyl-1-naphthoate 3-hydroxylase

Class: Oxidoreductases (EC 1.-.-.-) > Acting on paired donors, with incorporation or reduction of molecular oxygen. The oxygen incorporated need not be derived from O2 (EC 1.14.-.-) > With NADH or NADPH as one donor, and incorporation of one atom of oxygen (EC 1.14.13.-)
Reaction catalysed:
- 5-methyl-1-naphthoate + NADPH + O2 + H(+) = 3-hydroxy-5-methyl-1-naphthoate + NADP(+) + H2O
Rhea reactions: 5-methyl-1-naphthoate + NADPH + O2 + H(+) = 3-hydroxy-5-methyl-1-naphthoate + NADP(+) + H2O (RHEA:41452)
Comments:
- The enzyme from the bacterium Streptomyces sahachiroi is involved in the biosynthesis of 3-methoxy-5-methyl-1-naphthoate, a component of of the the antitumor antibiotic azinomycin B.
Cofactors recorded on its proteins: heme (1)
Pathways recorded on its proteins:
- Antibiotic biosynthesis (1)

Swiss-Prot proteins (1 in 1 organisms):
- Streptomyces sahachiroi: aziB1 (B4XY99)
